Left side:
- rifampicin [rifampicin zwitterion] (inside): CHEBI:71365; formula C43H58N4O12, charge 0; SMILES CO[C@H]1/C=C/O[C@@]2(C)Oc3c(C)c([O-])c4c(O)c(c(/C=N/N5CC[NH+](C)CC5)c(O)c4c3C2=O)NC(=O)/C(C)=C\C=C\[C@H](C)[C@H](O)[C@@H](C)[C@@H](O)[C@@H](C)[C@H](OC(C)=O)[C@@H]1C
- H(+) [hydron] (outside): CHEBI:15378; formula H, charge 1; SMILES [H+]
Right side:
- rifampicin [rifampicin zwitterion] (outside): CHEBI:71365; formula C43H58N4O12, charge 0; SMILES CO[C@H]1/C=C/O[C@@]2(C)Oc3c(C)c([O-])c4c(O)c(c(/C=N/N5CC[NH+](C)CC5)c(O)c4c3C2=O)NC(=O)/C(C)=C\C=C\[C@H](C)[C@H](O)[C@@H](C)[C@@H](O)[C@@H](C)[C@H](OC(C)=O)[C@@H]1C
- H(+) [hydron] (inside): CHEBI:15378; formula H, charge 1; SMILES [H+]
Reaction SMILES (left to right): CO[C@H]1/C=C/O[C@@]2(C)OC3=C(C2=O)C2=C(O)\C(/C=N/N4CC[NH+](C)CC4)=C(NC(=O)/C(C)=C\C=C\[C@H](C)[C@H](O)[C@@H](C)[C@@H](O)[C@@H](C)[C@H](OC(C)=O)[C@@H]1C)/C(O)=C\2C(/[O-])=C\3C.[H+]>>CO[C@H]1/C=C/O[C@@]2(C)OC3=C(C2=O)C2=C(O)\C(/C=N/N4CC[NH+](C)CC4)=C(NC(=O)/C(C)=C\C=C\[C@H](C)[C@H](O)[C@@H](C)[C@@H](O)[C@@H](C)[C@H](OC(C)=O)[C@@H]1C)/C(O)=C\2C(/[O-])=C\3C.[H+]
Status: approved, transport across a membrane, chemically balanced.

Literature: PMID:13129936, PMID:20212112

These participants make up RHEA:35227: rifampicin(in) + H(+)(out) = rifampicin(out) + H(+)(in)
